Organism: Pseudomonas aeruginosa PAO1
Source: PAMDB

Proteins
L-2,4-diaminobutyrate:2-ketoglutarate 4-aminotransferase, PvdH (pvdH, PA2413); pyoverdine synthetase F (pvdF, PA2396)

Metabolites
pyoverdine+I; NADPH; oxygen; L-ornithine; NADP+; 10-formyl-tetrahydrofolate; N5-hydroxy-L-ornithine; tetrahydrofolate; 2-oxoglutarate; L-aspartate-semialdehyde; L-threonine; L-lysine; N5-formyl-N5-hydroxy-L-ornithine; L-arginine; L-serine; L-2,4-diaminobutanoate; L-tyrosine; L-glutamate; H+; ferribactin; H2O

Pathway: pyoverdine I biosynthesis (PWY-6409)